Vrk3 (MGI:MGI:2182465)
GO-CAM causal activity model. Organism: Mus musculus.

Annotated activities:
- Vrk3 acts causally upstream of or within negative regulation of ERK1 and ERK2 cascade [direct assay: PMID 18035061]
- Vrk3 has protein phosphatase activator activity; input Dusp3 [physical interaction: PMID 18035061]
- Vrk3 has protein phosphatase binding [sequence orthology: PMID 22572157]
- Vrk3 has protein phosphatase binding; input Dusp3 [physical interaction: PMID 18035061]
Other statements:
- Vrk3 (located in nucleus) [direct assay: PMID 14645249]